MNXR197143: 4-methyl-5-nitrocatechol 5-monooxygenase

Reaction: nitrite (MNXM107) + 2-Hydroxy-5-methylquinone (MNXM1370745) + NAD(P) (MNXM137) + H2O (WATER) = NAD(P)H (MNXM162231) + 4-methyl-5-nitrocatechol (MNXM6897) + O2 (MNXM735438)
Not balanced or not checked.
Compounds:
- nitrite (MNXM107; chebi:16301), NO2, charge -1, SMILES O=N[O-]
- 2-Hydroxy-5-methylquinone (MNXM1370745; seedM:cpd19582), C7H5O3, charge -1, SMILES CC1=CC(=O)C(=O)[CH-]C1=O
- NAD(P) (MNXM137; metacycM:NAD-P-OR-NOP), C21H25N7O14P2*, charge -1, SMILES [*]O[C@@H]1[C@H](O)[C@@H](COP(=O)([O-])OP(=O)([O-])OC[C@H]2O[C@@H]([N+]3=CC=CC(C(N)=O)=C3)[C@H](O)[C@@H]2O)O[C@H]1N1C=NC2=C(N)N=CN=C21
- H2O (WATER; mnx:WATER), H2O, charge 0, SMILES [H]O[H]
- NAD(P)H (MNXM162231; metacycM:NADH-P-OR-NOP), C21H26N7O14P2*, charge -2, SMILES [*]O[C@@H]1[C@H](O)[C@@H](COP(=O)([O-])OP(=O)([O-])OC[C@H]2O[C@@H](N3C=CCC(C(N)=O)=C3)[C@H](O)[C@@H]2O)O[C@H]1N1C=NC2=C1N=CN=C2N
- 4-methyl-5-nitrocatechol (MNXM6897; chebi:81666), C7H7NO4, charge 0, SMILES CC1=C([N+](=O)[O-])C=C(O)C(O)=C1
- O2 (MNXM735438; chebi:15379), O2, charge 0, SMILES O=O
EC numbers: 1.14.13.210 (4-methyl-5-nitrocatechol 5-monooxygenase)

The same reaction in each source database:
- ModelSEED rxn44349: O2 + 4-Methyl-5-nitrocatechol + NADH-P-OR-NOP = H2O + Nitrite + 2-Hydroxy-5-methylquinone + NAD-P-OR-NOP
